(22R,23R)-22,23-Dihydroxy-campest-4-en-3-one <=> 3-Dehydro-6-deoxoteasterone
KEGG reaction R07790

## Equation
(22R,23R)-22,23-Dihydroxy-campest-4-en-3-one <=> 3-Dehydro-6-deoxoteasterone

## Compounds
- 3-Dehydro-6-deoxoteasterone (C15800, C28H48O3)
- (22R,23R)-22,23-Dihydroxy-campest-4-en-3-one (C16253, C28H46O3)

## Substrate-product pairs
- 3-Dehydro-6-deoxoteasterone / (22R,23R)-22,23-Dihydroxy-campest-4-en-3-one (RC00145)

## Pathways
- Brassinosteroid biosynthesis (map00905)

## Comment
- unclear reaction

## References
- Ohnishi T et al. C-23 hydroxylation by Arabidopsis CYP90C1 and CYP90D1 reveals a novel shortcut in brassinosteroid biosynthesis. Plant Cell 18:3275-88 (2006) PMID:17138693
